A human gene variant entry

Variations:
- mutations; OmimVar: 160745

Networks:
- Cytoskeleton in muscle cells (nt06539)

Diseases:
- Familial thoracic aortic aneurysm and dissection (H00801)
- Megacystis microcolon intestinal hypoperistalsis syndrome (H01869)
- Visceral myopathy (H02553)

Name of this variant: MYH11 mutation
KEGG variant 4629v1, Homo sapiens
Type: Loss of function
Gene: MYH11  myosin-11 isoform SM1A

References:
- Hashmi SK et al. Visceral myopathy: clinical syndromes, genetics, pathophysiology, and fall of the cytoskeleton. Am J Physiol Gastrointest Liver Physiol 320:G919-G935 (2021) doi:10.1152/ajpgi.00066.2021
- Pannu H et al. MYH11 mutations result in a distinct vascular pathology driven by insulin-like growth factor 1 and angiotensin II. Hum Mol Genet 16:2453-62 (2007) doi:10.1093/hmg/ddm201
- Gauthier J et al. A homozygous loss-of-function variant in MYH11 in a case with megacystis-microcolon-intestinal hypoperistalsis syndrome. Eur J Hum Genet 23:1266-8 (2015) doi:10.1038/ejhg.2014.256
